antrocin
Homo sapiens, Comparative Toxicogenomics Database, MeSH C558369

Antrocin analog results in decreased expression of protein:
- AKT1, BCL2, BCL2L1, CCND1, CD44, CDK2, CDK4, KLF4, KRAS, MAP2K1, MAPK1, MAPK3, MYC, NANOG, POU5F1, PROM1, SOX2 (PMID 36565974)

Antrocin analog results in decreased phosphorylation of protein:
- AKT1, MAP2K1, MAP2K2, MAPK1, MAPK3 (PMID 36565974)

Antrocin results in decreased expression of mRNA:
- BCL2, BCL2L1, BIRC5 (PMID 21158420)

Antrocin results in decreased expression of protein:
- BCL2, BCL2L1, BIRC5 (PMID 21158420)

Antrocin results in decreased phosphorylation of protein:
- GSK3B, MTOR, RELA (PMID 21158420)

Antrocin results in increased expression of:
- BAX, CYCS (PMID 21158420)

Antrocin analog results in increased cleavage of protein:
- CASP3, CASP7 (PMID 36565974)

Antrocin results in increased cleavage of protein:
- CASP3, PARP1 (PMID 21158420)

Antrocin analog results in increased expression of protein:
- BAX (PMID 36565974)

Interactions in context:
- [antrocin analog co-treated with Sorafenib] results in decreased expression of AKT1 protein (PMID 36565974)
- [antrocin analog co-treated with Sorafenib] results in increased expression of BAX protein (PMID 36565974)
- [antrocin analog co-treated with Sorafenib] results in decreased expression of MAPK1 protein (PMID 36565974)
- [antrocin analog co-treated with Sorafenib] results in decreased expression of MAPK3 protein (PMID 36565974)

Effects on cell and tissue processes:
- antrocin analog results in increased negative regulation of cell population proliferation, in Liver, Cell Line, Tumor (PMID 36565974)
- antrocin analog results in increased positive regulation of apoptotic process, in Liver, Cell Line, Tumor (PMID 36565974)
